Organism: Streptococcus equi subsp. zooepidemicus (strain H70)

Sub-pathway: CTP from cytidine
Step 1 of 3: Uridine kinase, gene udk (SZO_13260), UniProt C0MCM8, EC 2.7.1.48
  uridine + ATP = UMP + ADP + H(+) [RHEA:16825]
  cytidine + ATP = CMP + ADP + H(+) [RHEA:24674]
  Location: Cytoplasm
  Evidence for the pathway: by sequence model

Pathway: CTP biosynthesis via salvage pathway (pyrimidine metabolism) in Streptococcus equi subsp. zooepidemicus (strain H70).
